PTMAP10 (Homo sapiens): relations recorded in Comparative Toxicogenomics Database

PTMAP10 is affected by temozolomide [PMID 31758290].